antimycin
Rattus norvegicus, Comparative Toxicogenomics Database, MeSH C032456

Interactions in context:
- antimycin inhibits the reaction [AGT protein results in increased degradation of NFKBIA protein] (PMID 10712386)

Effects on cell and tissue processes:
- antimycin results in increased cell death, in Embryo, Mammalian, Hippocampus, Neurons, Cells, Cultured (PMID 1361247)
- antimycin results in increased negative regulation of mitochondrial membrane potential, in Astrocytes, Cells, Cultured (PMID 32004531)
- antimycin promotes the reaction [Ethanol results in increased positive regulation of histone H3-K9 acetylation], in Hepatocytes, Cells, Cultured (PMID 20705415)
- antimycin results in increased positive regulation of histone H3-K9 acetylation, in Hepatocytes, Cells, Cultured (PMID 20705415)
